BBX31 regulon
Arabidopsis thaliana, AGRIS AtRegNet

Regulator gene: AT3G21890, B-box type zinc finger family protein

Targets (2):
- PHB (AT2G34710), Homeobox-leucine zipper family protein / lipid-binding START domain-containing protein: direct, Taylor-Teeples et al. 2014, PMID 25533953
- CYP98A3 (AT2G40890), cytochrome P450, family 98, subfamily A, polypeptide 3: direct, PMID 25533953
